D-galactose 6-phosphate degradation in Streptococcus pneumoniae (strain ATCC 700669 / Spain 23F-1)

Class: Carbohydrate metabolism

Sub-pathway: D-tagatose 6-phosphate from D-galactose 6-phosphate
Step 1 of 1: Galactose-6-phosphate isomerase subunit LacA, gene lacA (SPN23F10920), UniProt B8ZQ66, EC 5.3.1.26
  aldehydo-D-galactose 6-phosphate = keto-D-tagatose 6-phosphate [RHEA:13033]
  Evidence for the pathway: by sequence model
Step 1 of 1: Galactose-6-phosphate isomerase subunit LacB, gene lacB (SPN23F10910), UniProt B8ZQ65, EC 5.3.1.26
  aldehydo-D-galactose 6-phosphate = keto-D-tagatose 6-phosphate [RHEA:13033]
  Evidence for the pathway: by sequence model
